3,4-Dihydroxyphenylpropanoate + NAD+ <=> Caffeate + NADH + H+
KEGG reaction R13726

Equation:
3,4-Dihydroxyphenylpropanoate + NAD+ <=> Caffeate + NADH + H+
